Pathway figure: Lung ischemia–reperfusion injury
Paper: Lung Ischemia–Reperfusion Injury in Lung Transplant Surgery: Where Do We Stand?. Lawek Berzenji, et al. Antioxidants (Basel). 2025 Nov;14(11). PMC12649343, F1

Caption: Schematic overview of lung ischemia–reperfusion injury. Ischemia with ventilation (left; mechanotransduction) and without ventilation (middle; oxygen debt) are shown with their respective pathways and links to reperfusion (right). Dashed boxes/lines indicate latent processes expressed on reperfusion; ❄ marks cold-sensitive processes. Reperfusion combines start-of-flow–induced NOX2 activation with O2-dependent bursts from succinate oxidation/reverse electron transport (RET) at complex I and from xanthine oxidase (XO). Reactive oxygen species (ROS) drive lipid peroxidation, protein nitration/carbonylation, and DNA breaks and activate NF-κB/AP-1, leading to cytokine/chemokine release, type II pneumocyte injury with ↓surfactant and alveolar collapse, increased vascular permeability, platelet/complement activation, pulmonary edema, and impaired gas exchange. AP-1, Activator Protein-1; ATP, adenosine triphosphate; CXCL1, CXC ligand 1; eNOS, endothelial nitric oxide synthase, GM-CSF, Granulocyte-macrophage colony-stimulating factor; IL, interleukin; KATP, ATP-sensitive potassium channel; MCP-1, Monocyte chemoattractant protein-1; MIP, Macrophage inflammatory protein; NADPH, nicotinamide adenine dinucleotide phosphate; NF-κB, nuclear factor kappa-B; NO, nitric oxide; NOX2, NADPH oxidase-2; PECAM-1, platelet endothelial cell adhesion molecule-1; PI3K–Akt, Phosphoinositide 3-kinase → Akt pathway; RANTES, “Regulated on Activation, Normal T-cell Expressed and Secreted”; ROS, reactive oxygen species; SDH, succinate dehydrogenase; TNF, tumor necrosis factor; VE-cadherin, vascular endothelial cadherin; VEGFR2, vascular endothelial growth factor receptor-2; XO, xanthine oxidase
